EC 4.2.3.162: (-)-alpha-amorphene synthase (BRENDA)

Protein:
- UniParc: UPI0001B4D949; Streptomyces viridochromogenes, Streptomyces viridochromogenes DSM 40736 [Rinkel 2016, Rabe 2016]

Natural substrates and products:
- (2E,6E)-farnesyl diphosphate -> (-)-alpha-amorphene + diphosphate ((-)-alpha-amorphene i.e. (1S,4aR,8aS)-4,7-dimethyl-1-(propan-2-yl)-1,2,4a,5,6,8a-hexahydronaphthalene. Initial 1,6-cyclisation); Streptomyces viridochromogenes [Rabe 2016]

Substrates and products:
- (2E,6E)-farnesyl diphosphate -> (-)-alpha-amorphene + diphosphate ((-)-alpha-amorphene i.e. (1S,4aR,8aS)-4,7-dimethyl-1-(propan-2-yl)-1,2,4a,5,6,8a-hexahydronaphthalene. Initial 1,6-cyclisation. Incubations with geranyl diphosphate and geranylgeranyl diphosphate gives no products); Streptomyces viridochromogenes, Streptomyces viridochromogenes DSM 40736 [Rinkel 2016]

Temperature optimum:
- 28 °C (assay at); Streptomyces viridochromogenes [Rabe 2016]

Cloning:
- expression in Escherichia coli BL21; Streptomyces viridochromogenes [Rabe 2016]

References:
[Rinkel 2016] Rinkel, J.; Rabe, P.; Garbeva, P.; Dickschat, J.S. Lessons from 1,3-hydride shifts in sesquiterpene cyclizations (2016), Angew. Chem. Int. Ed. Engl., 55, 13593-13596.
[Rabe 2016] Rabe, P.; Schmitz, T.; Dickschat, J.S. Mechanistic investigations on six bacterial terpene cyclases (2016), Beilstein J. Org. Chem., 12, 1839-1850.